Olfr782 (MGI:MGI:3030616)
GO-CAM causal activity model. Organism: Mus musculus.

Annotated activities:
- Or6c6 acts causally upstream of or within G protein-coupled receptor signaling pathway [PMID 14611657]
- Or6c6 acts causally upstream of or within sensory perception of smell [PMID 14611657]
- Or6c6 has olfactory receptor activity [PMID 14611657]
Other statements:
- Or6c6 (located in membrane) [PMID 14611657]